Reaction: 3 Hydroxy 10 phenyldecanoic acid (MNXM1092453) + CoA (MNXM727276) = 3 Hydroxyphenyldecanoyl CoA (MNXM1092454) + H2O (WATER)
Not balanced or not checked.
Compounds:
- 3 Hydroxy 10 phenyldecanoic acid (MNXM1092453; biggM:R_3hpdeca)
- CoA (MNXM727276; chebi:57287), C21H32N7O16P3S, charge -4, SMILES CC(C)(COP(=O)([O-])OP(=O)([O-])OC[C@H]1O[C@@H](N2C=NC3=C2N=CN=C3N)[C@H](O)[C@@H]1OP(=O)([O-])[O-])[C@@H](O)C(=O)NCCC(=O)NCCS
- 3 Hydroxyphenyldecanoyl CoA (MNXM1092454; biggM:R_3hpdecacoa)
- H2O (WATER; mnx:WATER), H2O, charge 0, SMILES [H]O[H]

The same reaction in each source database:
- BiGG: Coenzyme A + H+ + 3 Hydroxy 10 phenyldecanoic acid = H2O H2O + 3 Hydroxyphenyldecanoyl CoA

Names: R hydroxy phenyl acyl CoA thioesterase Phenyl C100

Source identifiers: BiGG RHACOAEP100
MetaNetX MNXR162557
